Relations of Homo sapiens KCNJ11 in PathBank, through Pathway Commons
These relations were computed from reaction records, so a cited paper may support only one of the underlying steps.

KCNJ11 catalyses a step that follows the step catalysed by SLC12A1 [PMID 7629105, 8640224, 9023774, 9230439, 9452476, 9831708 and 53 more].
KCNJ11 catalyses a step that precedes the step catalysed by SLC12A1 [PMID 7629105, 8640224, 9023774, 9230439, 9355073, 9452476 and 55 more].